Reaction: N(4)-(beta-N-acetyl-D-glucosaminyl)-L-asparagine zwitterion (CHEBI:58080) + water (CHEBI:15377) => N-acetyl-beta-D-glucosaminylamine (CHEBI:15947) + L-aspartate(1-) (CHEBI:29991) + hydron (CHEBI:15378)

Catalytic residues:
- Thr206 (Thr183 in PDB 1apy chain B, CATH 3.60.20.30), N-term: proton acceptor, proton donor
- Ser72 (Ser49 in PDB 1apy chain A): activator, hydrogen bond acceptor
- Thr206 (Thr183 in PDB 1apy chain B, CATH 3.60.20.30): covalently attached, hydrogen bond acceptor, hydrogen bond donor, nucleofuge, nucleophile, proton acceptor, proton donor
- Thr224 (Thr201 in PDB 1apy chain B, CATH 3.60.20.30): activator, hydrogen bond donor
- Arg234 (Arg211 in PDB 1apy chain B, CATH 3.60.20.30): electrostatic stabiliser, hydrogen bond acceptor
- Gly258 (Gly235 in PDB 1apy chain B, CATH 3.60.20.30), main-N: electrostatic stabiliser, hydrogen bond donor
- Thr257 (Thr234 in PDB 1apy chain B, CATH 3.60.20.30): electrostatic stabiliser

Mechanism proposal 1 (rating 3 of 3): The sugar-asparagine substrate binds in the active site pocket, and is attacked by the hydroxyl group of an N-terminal threonine, Thr 206. The N-terminal amino group acts as a base in extracting the threonine's O-gamma proton allowing it to attack the substrate carbonyl group. The catalytic properties of Thr 206 are modified by Thr 224, which interacts with the Thr 206 O-gamma, and by Ser 72, which interacts with the Thr 206 alpha amino group. The tetrahedral intermediate that results from the nucleophilic attack is stabilised by an oxyanion hole composed of the side chain of Thr 257 and the backbone NH of Gly 258. Collapse of the tetrahedral intermediate with protonation of the departing amino group by the alpha amino group of Thr 206 generates an acyl-enzyme intermediate. This is then hydrolysed by a water molecule that is deprotonated by the alpha amino group of Thr 206.
Step 1. The N-terminus of Thr206 deprotonates the alcohol group of Thr206, which attacks the carbonyl of the substrate in a nucleophilic addition.
Step 2. The oxyanion initiates an elimination that cleaves the C-N bond, the sugar product deprotonates the N-terminus of Thr206
Step 3. The N-terminus of Thr206 deprotonates water, which attacks the carbonyl carbon of the covalently bound aspartate intermediate.
Step 4. The oxyanion initiates an elimination that cleaves the bond to the enzyme, the alcoholate of Thr206 deprotonates the N-terminus of Thr206
Chemical components: bimolecular nucleophilic addition, enzyme-substrate complex formation, intermediate terminated, overall product formed, native state of enzyme regenerated, enzyme-substrate complex cleavage, unimolecular elimination by the conjugate base, intermediate collapse, overall reactant used, intermediate formation, proton transfer
References: (PMID:8500622); (PMID:8846222); (PMID:14616088); doi:10.1021/ja9628967; (PMID:8670796)

The enzyme is N4-(beta-N-acetylglucosaminyl)-L-asparaginase (EC 3.5.1.26), M-CSA entry 266. Reference protein: AGA (P20933) of Homo sapiens (Human).
Aspartylglucosylaminidase hydrolyses the bonds connecting N-linked oligosaccharides to free (not peptide bonded) asparagine residues. This is an important lysosomal function. Aspartylglucosylaminidase is synthesised as a precursor protein which is activated by proteolytic cleavage between Asp 182 and Thr 183 to generate the required N-terminal threonine residue. The cleavage generates the alpha and beta subunits of the (alpha)2(beta)2 heterotetramer. The cleavage event is thought to be autocatalytic, and many of the residues involved in the normal glucosylaminidase are believed to be involved in the autocatalytic reaction. The Thr 183 side chain, for example, functions as a nucleophile in both [PMID:14616088].
